A drug

Properties
  Formula: C20H41N5O7
  Exact mass: 463.3006
  Mol weight: 463.57
  Source: Micromonospora sagamiensis

Efficacy
  Antibacterial, Protein biosynthesis inhibitor

Targets
  30S ribosomal subunit

Pathways of the targets
  Ribosome (ko03010)

Interactions
  Biosynthesis
  map00524  Neomycin, kanamycin and gentamicin biosynthesis

Class
  Antibacterial
  DG01447  Aminoglycoside antibiotic

This drug is Micronomicin (DCF).
KEGG drug D08219

Classification
  Anatomical Therapeutic Chemical (ATC) classification > S SENSORY ORGANS > S01 OPHTHALMOLOGICALS > S01A ANTIINFECTIVES > S01AA Antibiotics > S01AA22 Micronomicin
  Drug groups > Antibacterial > DG01447  Aminoglycoside antibiotic > DG01123  Micronomicin
  Antimicrobials > Antibacterials > Protein biosynthesis inhibitor > Aminoglycoside

Comment
  Same as: C17706
  ATC code: S01AA22
  Chemical structure group: DG01123

Cross-references
  CAS: 52093-21-7
  PubChem: 96024907
  ChEBI: 81283
  LigandBox: D08219
  NIKKAJI: J9.787J
